# Soyasapogenol F
KEGG compound C17421
Also called: Soyasapogenol B1

Properties
* Formula: C30H50O3
* Exact mass: 458.3760
* Mol weight: 458.72

Cross-references
* CAS: 104033-83-2
* PubChem: 96023771
* NIKKAJI: J1.178.273F
